Norethynodrel
Rattus norvegicus, Comparative Toxicogenomics Database, MeSH D009641

Norethynodrel binds to protein:
- Ar (PMID 14565775)

Effects on cell and tissue processes:
- Norethynodrel results in increased cell death, in Cell Line (PMID 7379214)
